Glutathionylaminopropylcadaverine (cpd16380) in ModelSEED biochemistry

formula C18H38N6O5S, charge 2, mass 450.0; SMILES [NH3+]CCCCC[NH2+]CCCNC(=O)CNC(=O)[C@H](CS)NC(=O)CC[C@H]([NH3+])C(=O)[O-]; InChIKey OPWUFXYXNVOKQD-KBPBESRZSA-P

KEGG C16566

Formed in:
- H2O + Homotrypanothione <=> GSH + Glutathionylaminopropylcadaverine (rxn12041, EC 3.5.1.-)
- ATP + GSH + Aminopropylcadaverine => ADP + Phosphate + H+ + Glutathionylaminopropylcadaverine (rxn12044, EC 6.3.1.9)
Consumed in:
- ATP + GSH + Glutathionylaminopropylcadaverine => ADP + Phosphate + H+ + Homotrypanothione (rxn12045, EC 6.3.1.9)